MAGEH1: pathway-derived functional interactions
Reactome functional interaction network. Organism: Homo sapiens.

MAGEH1 is functionally linked, without direction, to [same complex, shared input] NGF, NGFR, SORT1.